# SRCIN1 (SRC kinase signaling inhibitor 1)

Organism: Homo sapiens
Source: PhosphoSitePlus regulatory sites

Modified sites with a known effect (2):
- Y264 phosphorylation: IYRKEPLyAAFPGSH | domain AIP3 | function: molecular association, regulation | protein binding: CSK (induced) | PMID 23383002
- Y396 phosphorylation: LVKGEGLyADPYGLL | function: molecular association, regulation | protein binding: CSK (induced) | PMID 23383002

Protein type: Cytoskeletal
UniProt: Q9C0H9
